Curated chemical-gene interactions, Comparative Toxicogenomics Database
Organism: Homo sapiens

The compound binds to protein:
- ABCG2 (PMID 33954893)

Compound: pibrentasvir (MeSH C000622691)
